bisphenol A
Daphnia magna, Comparative Toxicogenomics Database, MeSH C006780

Bisphenol A affects the expression of mRNA:
- GLRX, GSTD1, GSTS1, GSTZ1, HSP70 (PMID 30612256)
- ALPHA4GT1, NLAZ (PMID 30884398)

Bisphenol A results in decreased expression of mRNA:
- ECR (PMID 30612256)
- ELOVL5 (PMID 30884398)

Bisphenol A results in increased expression of mRNA:
- GSTM1 (PMID 30612256)
- LIPG (PMID 30884398)

Bisphenol A results in increased activity of protein:
- CAT (PMID 36498889)

Effects on cell and tissue processes:
- bisphenol A results in decreased cellular response to xenobiotic stimulus, in Body Regions (PMID 27376922)
- [bisphenol A results in decreased cellular response to xenobiotic stimulus] which results in decreased export of calcein AM, in Body Regions (PMID 27376922)
- bisphenol A results in increased glutathione transferase activity (PMID 23062560)
- bisphenol A results in decreased growth, in Body Regions (PMID 36498889)
- bisphenol A results in increased lipid biosynthetic process (PMID 26747981)
- bisphenol A results in increased lipid droplet formation (PMID 30884398)
- bisphenol A affects lipid oxidation (PMID 36498889)
- [bisphenol A affects lipid oxidation] which results in increased abundance of Malondialdehyde (PMID 36498889)
- bisphenol A results in decreased locomotion involved in locomotory behavior (PMID 36498889)
- [bisphenol A results in decreased locomotion involved in locomotory behavior] which results in decreased swimming behavior (PMID 36498889)
- [bisphenol A affects multicellular organism reproduction] which results in decreased molting cycle process (PMID 36498889)
- bisphenol A results in decreased molting cycle process (PMID 36498889)
- bisphenol A affects multicellular organism reproduction (PMID 36498889)
- bisphenol A results in decreased negative regulation of heart rate, in Cardiovascular System (PMID 36498889)
- bisphenol A results in increased superoxide dismutase activity (PMID 36498889)
- bisphenol A results in decreased swimming behavior (PMID 36498889)
